Synthesis of epoxy (EET) and dihydroxyeicosatrienoic acids (DHET)

Organism: Homo sapiens
Source: Reactome R-HSA-2142670; GO: epoxygenase P450 pathway (GO:0019373)

Part of: Arachidonate metabolism

The epoxidation of arachidonate by cytochrome P450s (CYPs) results in the formation of unique bioactive lipid mediators termed epoxyeicosatrienoates (EETs). Each double bond has been shown to be susceptible to oxidation, resulting in 5,6-EET, 8,9-EET, 11,12-EET, and 14,15-EET. The majority of the EET biological activities are diminished by the hydrolysis to the corresponding dihydroxyeicosatrienoates (DHET) (Capdevila et al. 2000, Buczynski et al. 2009, Vance & Vance 2008).
References, PMID: 10681399, 19244215

Steps in order:

Reaction 1: Arachidonate is epoxidated to 5,6-EET by CYP(4)
Several cytochrome P450s (CYPs) convert arachidonate to 5,6-epoxyeicosatrienoic acid (5,6-EET). The CYPs and their references are as follows: CYP1A1, CYP1A2, CYP1B1 (Choudhary et al. 2004); CYP2J2 (Wu et al. 1996).
Inputs: NADPH + AA + O2 + H+
Outputs: 5,6-EET + H2O + NADP+
Takes place in: cytosol
Enzyme or catalyst: CYP(4) [endoplasmic reticulum membrane], monooxygenase activity
Where:
  AA = arachidonate
  CYP(4) = any of CYP1A1, CYP1A2, CYP1B1, CYP2J2
References, PMID: 15258110, 8631948
Follows, from another pathway: SLC27A1 transports arachidonate across the ER membrane (in Arachidonate metabolism)
Leads to: step 2

Reaction 2: 5,6-EET is hydrolysed to 5,6-DHET by EPHX2
Epoxide hydrolase 2 (EPHX2) hydrolyses 5,6-epoxyeicosatrienoate (5,6-EET) to 5,6-dihydroxyeicosatrienoate (5,6-DHET) (Werner et al. 2002; Gomez et al. 2004). The majority of the EET biological activities are diminished by this hydrolysis.
Inputs: 5,6-EET + H2O
Outputs: 5,6-DHET
Takes place in: cytosol
Enzyme or catalyst: EPHX2 dimer, epoxide hydrolase activity (EC 3.3.2.10)
Where:
  EPHX2 dimer = complex of 2 Mg2+, 2 EPHX2
References, PMID: 12468260, 15096040

Reaction 3: Arachidonate is epoxidated to 8,9-EET by CYP(5)
Several cytochrome P450s (CYPs) convert arachidonate to 8,9-epoxyeicosatrienoate (8,9-EET). The CYPs and their references are: CYP1A1, CYP1A2, CYP1B1 (Choudhary et al. 2004); CYP2C8, CYP2C9 (Rifkind et al. 1995); CYP2C19 (Bylund et al. 1998, Rifkind et al. 1995); CYP2J2 (Wu et al. 1996).
Inputs: NADPH + AA + O2 + H+
Outputs: 8,9-EET + H2O + NADP+
Takes place in: cytosol
Enzyme or catalyst: CYP(5) [endoplasmic reticulum membrane], monooxygenase activity
Where:
  CYP(5) = any of CYP1A1, CYP1A2, CYP1B1, CYP2J2, CYP2C8, CYP2C9, CYP2C19
References, PMID: 7625847, 9866708, 15258110, 8631948
Follows, from another pathway: SLC27A1 transports arachidonate across the ER membrane (in Arachidonate metabolism)
Leads to: step 4

Reaction 4: 8,9-EET is hydrolysed to 8.9-DHET by EPHX2
Epoxide hydrolase 2 (EPHX2) hydrolyses 8,9-epoxyeicosatrienoate (5,6-EET) to 8,9-dihydroxyeicosatrienoate(5,6-DHET) (Werner et al. 2002; Gomez et al. 2004). The majority of the EET biological activities are diminished by this hydrolysis.
Inputs: 8,9-EET + H2O
Outputs: 8,9-DHET
Takes place in: cytosol
Enzyme or catalyst: EPHX2 dimer, epoxide hydrolase activity (EC 3.3.2.10)
Where:
  8,9-DHET = (5Z,11Z,14Z)-8,9-dihydroxyicosatrienoate
References, PMID: 12468260, 15096040

Reaction 5: Arachidonate is epoxidated to 14,15-EET by CYP(5)
Several cytochrome P450s (CYPs) convert arachidonate to 14,15-epoxyeicosatrienoate (14,15-EET). The CYPs and their references are: CYP1A1, CYP1A2, CYP1B1 (Choudhary et al. 2004); CYP2C8, CYP2C9 (Rifkind et al. 1995); CYP2C19 (Bylund et al. 1998, Rifkind et al. 1995); CYP2J2 (Wu et al. 1996).
Inputs: NADPH + AA + O2 + H+
Outputs: 14,15-EET + H2O + NADP+
Takes place in: cytosol
Enzyme or catalyst: CYP(5) [endoplasmic reticulum membrane], monooxygenase activity
References, PMID: 7625847, 9866708, 15258110, 8631948
Follows, from another pathway: SLC27A1 transports arachidonate across the ER membrane (in Arachidonate metabolism)
Leads to: step 6

Reaction 6: 14,15-EET is hydrolysed to 14,15-DHET by EPHX2
Epoxide hydrolase 2 (EPHX2) hydrolyses 14,15-epoxyeicosatrienoate (5,6-EET) to 14,15-dihydroxyeicosatrienoate (5,6-DHET) (Werner et al. 2002; Gomez et al. 2004). The majority of the EET biological activities are diminished by this hydrolysis.
Inputs: 14,15-EET + H2O
Outputs: 14,15-DHET
Takes place in: cytosol
Enzyme or catalyst: EPHX2 dimer, epoxide hydrolase activity (EC 3.3.2.10)
Where:
  14,15-DHET = (5Z,8Z,11Z)-14,15-dihydroxyicosatrienoate
References, PMID: 12468260, 15096040

Reaction 7: Arachidonate is epoxidated to 11,12-EET by CYP(5)
Several cytochrome P450s (CYPs) convert arachidonate to 11,12-epoxyeicosatrienoate (1,12-EET). The CYPs and their references are: CYP1A1, CYP1A2, CYP1B1 (Choudhary et al. 2004); CYP2C8, CYP2C9 (Rifkind et al. 1995); CYP2C19 (Bylund et al. 1998, Rifkind et al. 1995); CYP2J2 (Wu et al. 1996).
Inputs: NADPH + AA + O2 + H+
Outputs: 11,12-EET + H2O + NADP+
Takes place in: cytosol
Enzyme or catalyst: CYP(5) [endoplasmic reticulum membrane], monooxygenase activity
References, PMID: 7625847, 9866708, 15258110, 8631948
Follows, from another pathway: SLC27A1 transports arachidonate across the ER membrane (in Arachidonate metabolism)
Leads to: step 8

Reaction 8: 11,12-EET is hydrolysed to 11,12-DHET by EPHX2
Epoxide hydrolase 2 (EPHX2) hydrolyses 11,12-epoxyeicosatrienoate (5,6-EET) to 11,12-dihydroxyeicosatrienoate (5,6-DHET) (Werner et al. 2002; Gomez et al. 2004). The majority of the EET biological activities are diminished by this hydrolysis.
Inputs: 11,12-EET + H2O
Outputs: 11,12-DHET
Takes place in: cytosol
Enzyme or catalyst: EPHX2 dimer, epoxide hydrolase activity (EC 3.3.2.10)
Where:
  11,12-DHET = (5Z,8Z,14Z)-11,12-dihydroxyicosatrienoate
References, PMID: 12468260, 15096040

Genes (8): CYP1A1, CYP1A2, CYP1B1, CYP2C19, CYP2C8, CYP2C9, CYP2J2, EPHX2